Type: synthetic organic

Targets:
mGlu2 receptor [GRM2] (allosteric modulator, negative; pIC50 7.3-8.1; human; PMID 17416742)
mGlu2 receptor [Grm2] (allosteric modulator, negative; pIC50 7.7-7.7; rat; PMID 17416742)
mGlu3 receptor [Grm3] (allosteric modulator, negative; pIC50 7.7; rat; PMID 17416742)

Ligand: MNI-136